Automatic matches of the figure's words to Homo sapiens gene names (unchecked): GLI2, SUFU, GLI3, SMO, GAS1, BOC, DISP1, SHH, HHIP, GLI1, PTCH1

Caption: Schematic depiction of sonic hedgehog (SHH) synthesis, secretion, and signaling. Pathway molecules with described roles in lung development and/or disease are marked (*). (A) In the SHH-secreting cell, SHH-precursor protein undergoes autoproteolytic cleavage and C-terminal addition of a cholesterol moiety followed by N-terminal palmitoylation. Lipidated SHH is able to translocate to lipid rafts in the outer cell membrane. Several modes of secretion have been postulated: (a) a monomeric form requiring DISP1, (b) a multimeric form, (c) in exovesicles or lipoproteins, and (d) along tentacle-like cell cytonemes. The HH signal-receiving cell is shown without (OFF) or with (ON) pathway activation. In the OFF-state, Patched1 (PTCH1) receptor sequesters SMO at the base of the primary cilium. In the absence of SMO activation, GLI2/GLI3 are phosphorylated through the PKA/CK1/GSK3 complex, followed by proteolytic cleavage into their repressor forms GLI2R/GLI3R, which dissociate from Suppressor of Fused (SUFU) and either translocate to the nucleus to repress target gene expression (mainly through GLI3R) or undergo proteasomal degradation. SHH binding to PTCH1 (ON-state) removes sequestration of SMO, which then moves into the primary cilium to induce conversion of GLI2/GLI3 to their activator forms Gli2A/Gli3A. Gli2A/Gli3A can then dissociate from SUFU and translocate to the nucleus to activate target gene transcription (mainly through GLI2A). Direct transcriptional targets (italic blue font and arrows) can provide either a positive (GLI1) or a negative (PTCH1, HHIP) feedback loop for HH signaling. Further modulation of HH signal transduction is provided by cell surface “co-receptors” CAM-regulated by oncogenes (CDO), brother of CDO (BOC), and growth arrest–specific gen1 (GAS1). (B) Canonical and noncanonical HH signaling. Canonical pathway activation (left panel) involves SHH ligand, cell membrane molecules PTCH1/SMO, and GLI transcription factors. In ligand-dependent, noncanonical signaling (middle panel), SHH activates target genes using an alternate pathway Y with (a) or without (b) involvement of PTCH1 and/or SMO. In HH ligand–independent, noncanonical signaling (right panel), alternate X-ligand–mediated pathways activate GLI-mediated target transcription with (c) or without (d) involvement of PTCH1 and/or SMO.
Paper: Sonic Hedgehog Signaling in the Lung. From Development to Disease. Matthias C. Kugler, et al. Am J Respir Cell Mol Biol. 2015 Jan;52(1):1-13. PMC4370254, Figure 1
Pathway figure: Schematic depiction of sonic hedgehog (SHH) synthesis, secretion, and signaling
